Organisms with evidence: Aquifex aeolicus, Arabidopsis thaliana col, Bacillus subtilis, Corynebacterium glutamicum, Escherichia coli K-12 substr. MG1655, Mycobacterium leprae, Mycobacterium tuberculosis, Myxococcus xanthus, Nicotiana tabacum, Pisum sativum, Propionibacterium freudenreichii, Pseudomonas aeruginosa, Ricinus communis
Source: MetaCyc

Reaction steps:
1. acetyl-CoA + a [carboxyl-carrier protein dimer]-N6-carboxybiotinyl-L-lysine => malonyl-CoA + a [biotin carboxyl-carrier-protein dimer]-N6-biotinyl-L-lysine (EC 2.1.3.15)
   enzyme: acetyl-CoA carboxylase [Arabidopsis thaliana], encoded by ACCD (AtCg00500) + CAC3 (At2g38040); located in chloroplast
   enzyme: biotin carboxylase [Homo sapiens], encoded by ACC2 (O00763); located in membrane, mitochondrion, nucleus, cytoplasm
   enzyme: acetyl/propionyl-coa carboxylase alpha chain [Mycobacterium tuberculosis], encoded by accD6 (Rv2247) + accA3 (Rv3285)
   enzyme: acetyl-CoA carboxyltransferase [Chloroflexus aurantiacus], encoded by accD (Caur_1648) + accA (A9WBQ8)
   enzyme: acetyl-CoA carboxylase [Homo sapiens], encoded by ACC1 (Q13085); located in cytoskeleton, cytosol, mitochondrion, cytoplasm, nucleolus
   enzyme: acetyl CoA carboxytransferase [Acidianus brierleyi], encoded by accB (Q877I4) + accC (Q877I5) + pccB (Q877I3); activated by Mg2+ (allosteric); inhibited by (R)-methylmalonyl-CoA, succinyl-CoA, coenzyme A, malonyl-CoA
   enzyme: acetyl-CoA carboxyltransferase [Escherichia coli], encoded by accA (b0185) + accD (b2316); inhibited by dethiobiotin (noncompetitive), an acyl-[acyl-carrier protein], moiramide B (competitive), a pyrrolidine dione; located in cytosol
   enzyme: acetyl-CoA carboxytransferase [Metallosphaera sedula], encoded by Msed_1375 (A4YGI1) + Msed_0148 (A4YD23) + Msed_0147 (A4YD22)
   follows step 4
2. a [biotin carboxyl-carrier protein]-L-lysine + biotin + ATP => diphosphate + AMP + a [biotin carboxyl-carrier protein]-N6-biotinyl-L-lysine + H+ (EC 6.3.4.15)
   enzyme: biotin--[acetyl-CoA carboxylase] synthetase [Arabidopsis thaliana], encoded by HCS1 (At2g25710); cofactors: Mg2+; inhibited by EDTA; located in chloroplast, cytosol
   enzyme: biotin-[acetyl-CoA-carboxylase] ligase [Escherichia coli], encoded by birA (b3973); cofactors: Mg2+; activated by ATP; located in cytosol
3. 2 [biotin carboxyl-carrier protein]-N6-biotinyl-L-lysine => a [biotin carboxyl-carrier-protein dimer]-N6-biotinyl-L-lysine (spontaneous)
4. a [biotin carboxyl-carrier-protein dimer]-N6-biotinyl-L-lysine + hydrogencarbonate + ATP => phosphate + a [carboxyl-carrier protein dimer]-N6-carboxybiotinyl-L-lysine + ADP + H+ (EC 6.3.4.14)
   enzyme: biotin carboxylase [Arabidopsis thaliana], encoded by CAC2 (At5g35360)
   enzyme: biotin carboxylase [Homo sapiens], encoded by ACC1 (Q13085); located in cytoskeleton, cytosol, mitochondrion, cytoplasm, nucleolus
   enzyme: biotin carboxylase [Homo sapiens], encoded by ACC2 (O00763); located in membrane, mitochondrion, nucleus, cytoplasm
   enzyme: biotin carboxylase [Chloroflexus aurantiacus], encoded by accC (A9W9X0)
   enzyme: biotin carboxylase [Escherichia coli], encoded by accC (b3256); inhibited by phosphonoacetate (competitive), phosphonoacetate (noncompetitive), biotin (noncompetitive); located in cytosol
   enzyme: biotin carboxylase [Acidianus brierleyi], encoded by accB (Q877I4) + accC (Q877I5) + pccB (Q877I3)
   enzyme: biotin carboxylase [Metallosphaera sedula], encoded by Msed_1375 (A4YGI1) + Msed_0148 (A4YD23) + Msed_0147 (A4YD22)
   follows step 1

Genes (17): ACCD, CAC3, ACC2, accD6, accA3, accD, accA, ACC1, accB, accC, pccB, Msed_1375, Msed_0148, Msed_0147, HCS1, birA, CAC2

The pathway described above is: biotin-carboxyl carrier protein assembly

Identifier: PWY0-1264
Synonyms: BCCP assembly
Pathway class: Fatty Acid and Lipid Biosynthesis
Linked pathways: acetyl-CoA -> pyruvate decarboxylation to acetyl CoA I; malonyl-CoA -> fatty acid biosynthesis initiation (type II)
Expected taxonomic range: Archaea; Eukaryota; Bacteria
References: PMID 15749055, 8772169, 7909542, 2896195, 8366018, 8102604

Summary:
General Background

Biotin-dependent carboxylases constitute a group of enzymes with many common features in structure and mechanism [Wood77]. These enzymes have been identified in prokaryotic and eukaryotic organisms. Some members of this family include acetyl-CoA carboxylase, propionyl-CoA carboxylase, pyruvate decarboxylase and the Propionibacterium freudenreichii transcarboxylase [PMID 8366018]. These enzymes are involved in various metabolic reactions such as lipogenesis, gluconeogenesis, and amino acid metabolism. Another group of bioin-dependent enzymes are the decarboxylases mediating sodium transport [PMID 2896195] (for an example, see biotin-dependent malonate decarboxylase from Malonomonas rubra).

The different biotin-dependent enzymes have different architectures in different organisms. For example, eukaryotic acetyl-CoA carboxylases contain three functional modules in one large polypeptide (biotin carboxylase/biotin-carboxyl-carrier protein/carboxyltransferase), eukaryotic propionyl-CoA-carboxylases and bifunctional acetyl/propionyl-CoA carboxylases of Mycobacteria are composed of a coupled biotin carboxylase/biotin-carboxyl-carrier protein polypeptide and separate carboxyltransferase proteins, while all the subunits of Escherichia coli acetyl-CoA carboxylase exist as single proteins [PMID 8102604, 7909542, 8772169].

About This Pathway

The enzyme acetyl-CoA carboxylase is one of the key enzymes in the biosynthesis of fatty acids (see superpathway of fatty acid biosynthesis initiation (E. coli)). The Escherichia coli K-12 enzyme complex is composed of two catalytic units and one carrier protein, encoded by four different genes. The catalytic units are biotin carboxylase (BC), a homodimer encoded by the accC gene, and acetyl-CoA carboxylase (ACCT), an α2β2 tetramer, encoded by the accA and accD genes. The carrier protein is the biotin carboxyl carrier protein (BCCP), a homodimer encoded by the accB gene.

The BCCP monomer is biotinylated by the enzyme biotin-[acetyl-CoA-carboxylase] ligase. Following dimerization of the biotinylated monomers, biotin carboxylase (BC) catalyzes the addition of CO2 to the carrier protein dimer, forming a carboxylated-biotinylated [BCCP dimer] (carboxy-BCCP). a carboxylated-biotinylated [BCCP dimer] in turn is the substrate for ACCT, which transfers the carboxy group to acetyl-CoA, resulting in the formation of malonyl-CoA and the regeneration of biotin carboxyl carrier protein (dimer). Both biotinylation and carboxylation of the carrier protein require ATP, while the last step, transfer of the carboxy group to acetyl-CoA, does not [PMID 15749055].

The pathway has been summarized by the EC reaction 6.4.1.2, as follows:

ATP + acetyl-CoA + hydrogen carbonate → malonyl-CoA + ADP + phosphate + H+
